Reaction: 3alpha-hydroxyetiocholan-17-one 3-O-(beta-D-glucuronate) (MNXM1103691) [side 1] + H(+) (MNXM1) [side 2] + ADP (MNXM40333) [side 2] + phosphate (MNXM9) [side 2] = 3alpha-hydroxyetiocholan-17-one 3-O-(beta-D-glucuronate) (MNXM1103691) [side 2] + ATP (MNXM3) [side 2] + H2O (WATER) [side 2]
Mass and charge balanced. Transport between compartments.
Compounds:
- 3alpha-hydroxyetiocholan-17-one 3-O-(beta-D-glucuronate) (MNXM1103691; chebi:178197), C25H37O8, charge -1, SMILES C[C@]12CC[C@@H](O[C@@H]3O[C@H](C(=O)[O-])[C@@H](O)[C@H](O)[C@H]3O)C[C@H]1CC[C@@H]1[C@@H]2CC[C@]2(C)C(=O)CC[C@@H]12
- H(+) (MNXM1; mnx:PROTON), H, charge 1, SMILES [H+]
- ADP (MNXM40333; chebi:456216), C10H12N5O10P2, charge -3, SMILES NC1=NC=NC2=C1N=CN2[C@@H]1O[C@H](COP(=O)([O-])OP(=O)([O-])[O-])[C@@H](O)[C@H]1O
- phosphate (MNXM9; chebi:43474), HO4P, charge -2, SMILES [H]OP(=O)([O-])[O-]
- ATP (MNXM3; chebi:30616), C10H12N5O13P3, charge -4, SMILES NC1=NC=NC2=C1N=CN2[C@@H]1O[C@H](COP(=O)([O-])OP(=O)([O-])OP(=O)([O-])[O-])[C@@H](O)[C@H]1O
- H2O (WATER; mnx:WATER), H2O, charge 0, SMILES [H]O[H]

The same reaction in each source database:
- BiGG: ADP C10H12N5O10P2 [cytosol] + H+ [cytosol] + Phosphate [cytosol] + Etiocholan-3alpha-ol-17-one 3-glucuronide [extracellular] = ATP C10H12N5O13P3 [cytosol] + H2O H2O [cytosol] + Etiocholan-3alpha-ol-17-one 3-glucuronide [cytosol]
- VMH: Water [cytosol] + ATP [cytosol] + 3alpha-hydroxy-5beta-androstan-17-one 3-glucosiduronic acid [cytosol] => h [cytosol] + ADP [cytosol] + hydrogenphosphate [cytosol] + 3alpha-hydroxy-5beta-androstan-17-one 3-glucosiduronic acid [extracellular]

Names: Glucuronidated compound transport

Source identifiers: BiGG AHANDROSTANGLCte, VMH AHANDROSTANGLCte
MetaNetX MNXR95623
